Organism: Rhodospirillum rubrum ATCC 11170
Source: RegPrecise 3
Regulator type: Transcription factor
Regulation mode: activator (repressor)
Size: 3 genes in 1 operons
Method: comparative genomics reconstruction; positions are relative to the first gene's start codon

Regulated operons:
- hypO-hypE-hypD. Site: TTTGGATCCAAT at -48 (score 4.1). Genes: hypO (Rru_A2064): D-amino acid dehydrogenase (EC 1.4.99.1) family protein in hydroxy-L-proline catabolic cluster; hypE (Rru_A2065): Proline racemase /4-hydroxyproline epimerase (EC 5.1.1.8); hypD (Rru_A2066): 1-pyrroline-4-hydroxy-2-carboxylate deaminase (EC 3.5.4.22) # predicted.

Regulon: HypR regulon
Biological process: Proline and 4-hydrohyproline utilization
Effector: Proline; 4-hydroxyproline
Regulator family: GntR/Others
Regulator locus tag: Rru_A2063
Regulog: HypR - Rhodospirillales
